Pathway figure: Oncogenic MyD88 mutations activate the canonical NFKB pathway
Paper: NF-κB Activation in Lymphoid Malignancies: Genetics, Signaling, and Targeted Therapy. Paula Grondona, et al. Biomedicines. 2018 Jun;6(2):38. PMC6027339, F1
Automatic matches of the figure's words to Homo sapiens gene names (unchecked): IRAK4, IRAK1, TRAF6, TAB1, TAB2

Caption: Oncogenic MyD88 mutations activate the canonical NF-κB pathway. Activation of canonical NF-κB signaling can be induced by the triggering of members of the IL-1 receptor or the Toll-like receptor family, which localize to the cell surface or, in the case of TLR7 and TLR9, to the endosomal compartment. Ligand binding induces the recruitment of MyD88 to the activated receptor via its TIR domain and triggers subsequent downstream signaling. MyD88 oligomers nucleate the formation of the Myddosome which ultimately results in the activation of IRAKs and the recruitment of the E3 ubiquitin ligase TRAF6. TRAF6 in turn recruits and activates TAK1 which mediates activation of the IKK complex resulting in canonical NF-κB activity. The oncogenic variant MyD88L265P promotes spontaneous oligomerization and activation of downstream signaling independently of receptor stimulation. Mutant MyD88 is denoted with a red asterisk. DD, death domain; IL-1R, interleukin-1 receptor; IKK, IκB kinase; IRAK, IL-1R-associated kinase; MyD88, myeloid differentiation primary response protein 88; TAK1, TGFβ-activated kinase 1; TAB1/2, TAK1-binding protein 1/2; TIR; Toll/interleukin-1 receptor domain; TLR, Toll-like receptor; TRAF6, TNF receptor-associated factor 6.
